Alanine, aspartate and glutamate metabolism in Natronomonas pharaonis
Subsystem of OptFlux repository model iOG654, a genome-scale metabolic model of Natronomonas pharaonis. It holds 18 reactions.
The model file names no subsystems; reactions are grouped by the subsystem or pathway that their identifiers have in BiGG, VMH, KEGG or MetaCyc, so a group may be only a fragment of its pathway.

reaction | equation | compartment | EC | gene rule | PMID
R00369: L-Alanine:glyoxylate aminotransferase | L-Alanine + Glyoxylate => Pyruvate + Glycine | intracellular | - | - | -
R00258: L-Alanine:2-oxoglutarate aminotransferase | L-Alanine + 2-Oxoglutarate <=> Pyruvate + L-Glutamate | intracellular | - | - | -
R00355: L-Aspartate:2-oxoglutarate aminotransferase | L-Aspartate + 2-Oxoglutarate <=> Oxaloacetate + L-Glutamate | intracellular | - | - | -
R00261: L-Glutamate 1-carboxy-lyase | L-Glutamate + H+ => 4-Aminobutanoate + CO2 | intracellular | - | - | -
R01648: 4-Aminobutanoate:2-oxoglutarate aminotransferase | 4-Aminobutanoate + 2-Oxoglutarate => Succinate semialdehyde + L-Glutamate | intracellular | - | - | -
R00248: L-Glutamate:NADP+ oxidoreductase (deaminating) | L-Glutamate + NADP+ + H2O <=> 2-Oxoglutarate + NH3 + NADPH + 2 H+ | intracellular | - | - | -
R00253: L-Glutamate:ammonia ligase (ADP-forming) | ATP + L-Glutamate + NH3 => ADP + Orthophosphate + L-Glutamine | intracellular | - | - | -
R00768: L-Glutamine:D-fructose-6-phosphate aminotransferase (hexose | L-Glutamine + D-Fructose 6-phosphate => L-Glutamate + D-Glucosamine 6-phosphate + H+ | intracellular | - | - | -
R00578: L-aspartate:L-glutamine amido-ligase (AMP-forming) | ATP + L-Aspartate + L-Glutamine + H2O => AMP + Pyrophosphate + L-Asparagine + L-Glutamate + 3 H+ | intracellular | - | - | -
R00485: L-Asparagine amidohydrolase | L-Asparagine + H2O => L-Aspartate + NH3 | intracellular | - | - | -
R00357: L-Aspartic acid:oxygen oxidoreductase (deaminating) | L-Aspartate + H2O + Oxygen => Oxaloacetate + NH3 + H2O2 + H+ | intracellular | - | - | -
R01954: L-Citrulline:L-aspartate ligase (AMP-forming) | ATP + L-Citrulline + L-Aspartate => AMP + Pyrophosphate + N-(L-Arginino)succinate + 2 H+ | intracellular | - | - | -
R01086: N-(L-Argininosuccinate) arginie-lyase | N-(L-Arginino)succinate <=> Fumarate + L-Arginine | intracellular | - | - | -
R00713: Succinate-semialdehyde:NAD+ oxidoreductase | Succinate semialdehyde + NAD+ + H2O => Succinate + NADH + 2 H+ | intracellular | - | - | -
R00714: Succinate-semialdehyde:NADP+ oxidoreductase | Succinate semialdehyde + NADP+ + H2O => Succinate + NADPH + 2 H+ | intracellular | - | - | -
R00708: L-1-Pyrroline-5-carboxylate:NAD+ oxidoreductase | (S)-1-Pyrroline-5-carboxylate + NADP+ + 2 H2O => L-Glutamate + NADPH + H+ | intracellular | - | - | -
R00707: L-1-Pyrroline-5-carboxylate:NAD+ oxidoreductase | (S)-1-Pyrroline-5-carboxylate + NAD+ + 2 H2O => L-Glutamate + NADH + H+ | intracellular | - | - | -
R00149: Carbon-dioxide:ammonia ligase | 2 ATP + NH3 + CO2 + H2O => 2 ADP + Orthophosphate + Carbamoyl phosphate + 2 H+ | intracellular | - | - | -